EC 3.4.22.69: SARS coronavirus main proteinase (BRENDA) (part 4 of 9)
Reaction: TSAVLQ-/-SGFRK-NH2 and SGVTFQ-/-!GKFKK the two peptides corresponding to the two self-cleavage sites of the SARS 3C-like proteinase are the two most reactive peptide substrates. The enzyme exhibits a strong preference for substrates containing Gln at P1 position and Leu at P2 position.
Ki in Severe acute respiratory syndrome-related coronavirus: 0.006 mM for [benzene-1,3-diylbis[oxycarbonyl(5-nitrobenzene-3,1-diyl)]]diboronic acid [Liang 2006]; 0.016 mM for [3-([[3-(dihydroxyboranyl)benzyl]oxy]carbonyl)-5-nitrophenyl]boronic acid [Liang 2006]; 0.000053 mM for benzyl (2S,3S)-3-tert-butoxy-1-((S)-3-cyclohexyl-1-oxo-1-((S)-1-oxo-3-((S)-2-oxopyrrolidin-3-yl)propan-2-ylamino)propan-2-ylamino)-1-oxobutan-2-ylcarbamate [Yang 2006]; 0.000058 mM for 4-[2-(2-benzyloxycarbonylamino-3-tert-butoxy-butyrylamino)-4-methyl-pentanoylamino]-5-(2-oxo-pyrrolidin-3-yl)-pent-2-enoic acid ethyl ester [Yang 2006]; 0.0006 mM for benzyl (2S,3S)-3-tert-butoxy-1-((S)-3-cyclohexyl-1-oxo-1-((S)-1-oxo-3-((S)-2-oxopyrrolidin-3-yl)propan-2-ylamino)propan-2-ylamino)-1-oxobutan-2-ylcarbamate [Yang 2006]; 0.00066 mM for 4-[2-(2-benzyloxycarbonylamino-3-methyl-butyrylamino)-4-methyl-pentanoylamino]-5-(2-oxo-pyrrolidin-3-yl)-pent-2-enoic acid ethyl ester [Yang 2006]; 0.00226 mM for 4-[2-(2-benzyloxycarbonylamino-3-methyl-butyrylamino)-3-phenyl-propionylamino]-5-(2-oxo-pyrrolidin-3-yl)-pent-2-enoic acid ethyl ester [Yang 2006]; 0.0082 mM for betulinic acid [Wen 2007]; 0.0091 mM for savinin [Wen 2007]; 0.000306 mM for benzyl [(1S)-1-benzyl-3-chloro-2-oxopropyl]carbamate [Bacha 2008]; 0.000371 mM for benzyl [(1S)-3-chloro-1-(naphthalen-2-ylmethyl)-2-oxopropyl]carbamate [Bacha 2008]; 0.00038 mM for benzyl [(1S)-3-chloro-1-(4-fluorobenzyl)-2-oxopropyl]carbamate [Bacha 2008]; 0.0004 mM for tert-butyl (3S)-3-[[(benzyloxy)carbonyl]amino]-5-bromo-4-oxopentanoate [Bacha 2008]; 0.000512 mM for methyl 3-([N-[(benzyloxy)carbonyl]-L-valyl]amino)-5-fluoro-4-oxopentanoate [Bacha 2008]; 0.000038 mM for N-[(benzyloxy)carbonyl]-3-[(2,2-dimethylpropanoyl)amino]-L-alanyl-N-[(1S,2E)-4-oxo-1-[[(3S)-2-oxopyrrolidin-3-yl]methyl]pent-2-en-1-yl]-L-leucinamide [Lee 2009]; 0.000038 mM for TG-0204998 (in 10 mM MES, pH 6.5, and 25°C) [Lee 2009]; 0.000054 mM for N-[(benzyloxy)carbonyl]-O-tert-butylthreonyl-N-[(1S)-1-formyl-2-[(3S)-2-oxopyrrolidin-3-yl]ethyl]-L-phenylalaninamide [Lee 2009]; 0.000054 mM for TG-0205221 (in 10 mM MES, pH 6.5, and 25°C) [Lee 2009]; 0.000058 mM for N-[(benzyloxy)carbonyl]-O-tert-butylthreonyl-N-[(1S,2E)-4-ethoxy-4-oxo-1-[[(3S)-2-oxopyrrolidin-3-yl]methyl]but-2-en-1-yl]-L-leucinamide [Lee 2009]; 0.000058 mM for TG-0203770 (in 10 mM MES, pH 6.5, and 25°C) [Lee 2009]; 0.000099 mM for N-[(benzyloxy)carbonyl]-O-tert-butylthreonyl-N-[(1S,2E)-4-cyclopropyl-4-oxo-1-[[(3S)-2-oxopyrrolidin-3-yl]methyl]but-2-en-1-yl]-L-leucinamide [Lee 2009]
Ki in Severe acute respiratory syndrome-related coronavirus: 0.000099 mM for TG-0205486 (in 10 mM MES, pH 6.5, and 25°C) [Lee 2009]; 0.0022 mM for N-[(benzyloxy)carbonyl]-L-valyl-N-[(2S)-1-oxo-3-[(3S)-2-oxopyrrolidin-3-yl]-1-(1,3-thiazol-2-yl)propan-2-yl]-L-leucinamide [Regnier 2009]; 0.021 mM for N-[(benzyloxy)carbonyl]-L-valyl-N-[(3S)-1,1,1-trifluoro-6-(morpholin-4-yl)-2,6-dioxohexan-3-yl]-L-leucinamide [Regnier 2009]; 0.0341 mM for N-[(benzyloxy)carbonyl]-L-valyl-N-[(3S)-6-[benzyl(methyl)amino]-1,1,1-trifluoro-2,6-dioxohexan-3-yl]-L-leucinamide [Regnier 2009]; 0.0452 mM for N-[(benzyloxy)carbonyl]-L-valyl-N-[(2S)-1,5-dioxo-1,5-di(1,3-thiazol-2-yl)pentan-2-yl]-L-leucinamide [Regnier 2009]; 0.0493 mM for benzyl [(2S)-1-[[(2S)-1-[[(2S)-1-(1,3-benzothiazol-2-yl)-5-(diethylamino)-1,5-dioxopentan-2-yl]amino]-4-methyl-1-oxopentan-2-yl]amino]-3-methyl-1-oxobutan-2-yl]carbamate [Regnier 2009]; 0.112 mM for benzyl [(2S)-1-[[(2S)-1-[[(2S)-5-(diethylamino)-1,5-dioxo-1-(1,3-thiazol-2-yl)pentan-2-yl]amino]-4-methyl-1-oxopentan-2-yl]amino]-3-methyl-1-oxobutan-2-yl]carbamate [Regnier 2009]; 0.116 mM for N-[(benzyloxy)carbonyl]-L-valyl-N-[(3S)-5-carboxy-1,1,1-trifluoro-2-oxopentan-3-yl]-L-leucinamide [Regnier 2009]; 0.135 mM for N-[(benzyloxy)carbonyl]-L-alanyl-L-valyl-N-[(3S)-6-amino-1,1,1-trifluoro-2,6-dioxohexan-3-yl]-L-leucinamide [Regnier 2009]; 0.159 mM for benzyl [(2S)-1-[[(2S)-1-(1,3-benzothiazol-2-yl)-5-(diethylamino)-1,5-dioxopentan-2-yl]amino]-3-methyl-1-oxobutan-2-yl]carbamate [Regnier 2009]; 0.297 mM for N-[(benzyloxy)carbonyl]-L-alanyl-L-valyl-N-[(3S)-6-(dipropylamino)-1,1,1-trifluoro-2,6-dioxohexan-3-yl]-L-leucinamide [Regnier 2009]; 0.363 mM for N-[(benzyloxy)carbonyl]-L-valyl-N-[(3S)-6-(dipropylamino)-1,1,1-trifluoro-2,6-dioxohexan-3-yl]-L-leucinamide [Regnier 2009]; 0.462 mM for benzyl [(2S)-1-[[(2S)-5-(diethylamino)-1,5-dioxo-1-(1,3-thiazol-2-yl)pentan-2-yl]amino]-4-methyl-1-oxopentan-2-yl]carbamate [Regnier 2009]; 0.478 mM for N-[(benzyloxy)carbonyl]-L-valyl-N-[(2S)-5-(morpholin-4-yl)-1,5-dioxo-1-(1,3-thiazol-2-yl)pentan-2-yl]-L-leucinamide [Regnier 2009]; 0.584 mM for N2-[(benzyloxy)carbonyl]-N-[(3S)-6-(dipropylamino)-1,1,1-trifluoro-2,6-dioxohexan-3-yl]-L-leucinamide [Regnier 2009]; 0.614 mM for benzyl [(2S)-1-[[(2S)-5-(diethylamino)-1,5-dioxo-1-(1,3-thiazol-2-yl)pentan-2-yl]amino]-3-methyl-1-oxobutan-2-yl]carbamate [Regnier 2009]; 0.0008 mM for iguesterin [Ryu 2010]; 0.0031 mM for pristimerin [Ryu 2010]; 0.004 mM for tingenone [Ryu 2010]; 0.0042 mM for celastrol [Ryu 2010]
Ki in Severe acute respiratory syndrome-related coronavirus: 0.00224 mM for N-[(2S)-1-oxo-3-phenylpropan-2-yl]-Na-[(2E)-3-phenylprop-2-enoyl]-L-phenylalaninamide (in 40 mM Tris-HCl buffer, pH 7.3, temperature not specified in the publication) [Zhu 2011]; 0.00827 mM for N-acetyl-ESTLQ (in 40 mM Tris-HCl buffer, pH 7.3, temperature not specified in the publication) [Zhu 2011]; 0.04098 mM for N-acetyl-NSFSQ (in 40 mM Tris-HCl buffer, pH 7.3, temperature not specified in the publication) [Zhu 2011]; 0.04124 mM for N-acetyl-DSFDQ (in 40 mM Tris-HCl buffer, pH 7.3, temperature not specified in the publication) [Zhu 2011]; 0.07273 mM for N-acetyl-NSTSQ (in 40 mM Tris-HCl buffer, pH 7.3, temperature not specified in the publication) [Zhu 2011]; 0.0111 mM for 4-[(1H-benzotriazol-1-yloxy)carbonyl]-N,N-diethylaniline (pH and temperature not specified in the publication) [Turlington 2013]; 0.0000031 mM for (S)-N-((S)-1-(benzo[d]thiazol-2-yl)-1-oxo-3-((S)-2-oxopyrrolidin-3-yl)propan-2-yl)-2-((S)-2-(2-(3-(dimethylamino)phenoxy)acetamido)-3-methylbutanamido)-4-methylpentanamide (enzyme mutant R188I, pH and temperature not specified in the publication) [Thanigaimalai 2013a]; 0.0000041 mM for Z-Val-Leu-Ala(-pyrrolidone-3-yl)-2-benzothiazole (pH and temperature not specified in the publication) [Thanigaimalai 2013a]; 0.0000041 mM for (S)-N-((S)-1-(benzo[d]thiazol-2-yl)-1-oxo-3-((S)-2-oxopyrrolidin-3-yl)propan-2-yl)-4-methyl-2-((S)-3-methyl-2-(2-phenoxyacetamido)butanamido)pentanamide (enzyme mutant R188I, pH and temperature not specified in the publication) [Thanigaimalai 2013a]; 0.0000075 mM for 2-(1H-benzotriazol-1-yl)-1-(1H-indol-5-yl)ethanone (enzyme mutant R188I, pH and temperature not specified in the publication) [Thanigaimalai 2013a]; 0.000065 mM for 5-chloropyridin-3-yl 1H-indole-2-carboxylate (enzyme mutant R188I, pH and temperature not specified in the publication) [Thanigaimalai 2013a]; 0.00037 mM for 1-(naphthalen-2-ylmethyl)-2,3-dioxo-2,3-dihydro-1H-indole-5-carboxamide (enzyme mutant R188I, pH and temperature not specified in the publication) [Thanigaimalai 2013a]; 0.00042 mM for (S)-N-((S)-1-(benzo[d]thiazol-2-yl)-1-oxo-3-((S)-2-oxopyrrolidin-3-yl)propan-2-yl)-2-(2-(4-methoxyphenyl)acetamido)-4-methylpentanamide (enzyme mutant R188I, pH and temperature not specified in the publication) [Thanigaimalai 2013a]; 0.00042 mM for (S)-N-((S)-1-(bnzo[d]thiazol-2-yl)-1-oxo-3-((S)-2-oxopyrrolidin-3-yl)propan-2-yl)-2-(2-(4-methoxyphenoxy)acetamido)-4-methylpentanamide (enzyme mutant R188I, pH and temperature not specified in the publication) [Thanigaimalai 2013a]
Ki in Severe acute respiratory syndrome-related coronavirus: 0.00046 mM for benzyl ((S)-1-(((S)-1-(benzo[d]thiazol-2-yl)-1-oxo-3-((S)-2-oxopyrrolidin-3-yl)propan-2-yl)amino)-4-methyl-1-oxopentan-2-yl)carbamate (enzyme mutant R188I, pH and temperature not specified in the publication) [Thanigaimalai 2013a]; 0.00061 mM for (S)-N-((S)-1-(benzo[d]thiazol-2-yl)-1-oxo-3-((S)-2-oxopyrrolidin-3-yl)propan-2-yl)-2-(3-(4-methoxyphenyl)propanamido)-4-methylpentanamide (enzyme mutant R188I, pH and temperature not specified in the publication) [Thanigaimalai 2013a]; 0.00061 mM for (S)-N-((S)-1-(benzo[d]thiazol-2-yl)-1-oxo-3-((S)-2-oxopyrrolidin-3-yl)propan-2-yl)-2-(2-(4-hydroxyphenoxy)acetamido)-4-methylpentanamide (enzyme mutant R188I, pH and temperature not specified in the publication) [Thanigaimalai 2013a]; 0.00066 mM for benzyl ((S)-4-methyl-1-oxo-1-(((S)-1-oxo-3-((S)-2-oxopyrrolidin-3-yl)-1-(5-phenylthiazol-2-yl)propan-2-yl)amino)pentan-2-yl)carbamate (enzyme mutant R188I, pH and temperature not specified in the publication) [Thanigaimalai 2013a]; 0.00069 mM for (S)-N-((S)-1-(benzo[d]thiazol-2-yl)-1-oxo-3-((S)-2-oxopyrrolidin-3-yl)propan-2-yl)-2-cinnamamido-4-methylpentanamide (enzyme mutant R188I, pH and temperature not specified in the publication) [Thanigaimalai 2013a]; 0.00069 mM for (S)-N-((S)-1-(benzo[d]thiazol-2-yl)-1-oxo-3-((S)-2-oxopyrrolidin-3-yl)propan-2-yl)-2-(2-((4-methoxyphenyl)amino)acetamido)-4-methylpentanamide (enzyme mutant R188I, pH and temperature not specified in the publication) [Thanigaimalai 2013a]; 0.0007 mM for (S)-N-((S)-1-(benzo[d]thiazol-2-yl)-1-oxo-3-((S)-2-oxopyrrolidin-3-yl)propan-2-yl)-2-((E)-3-(4-methoxyphenyl)acrylamido)-4-methylpentanamide (enzyme mutant R188I, pH and temperature not specified in the publication) [Thanigaimalai 2013a]; 0.0007 mM for (S)-N-((S)-1-(benzo[d]thiazol-2-yl)-1-oxo-3-((S)-2-oxopyrrolidin-3-yl)propan-2-yl)-2-(2-((3-methoxyphenyl)amino)acetamido)-4-methylpentanamide (enzyme mutant R188I, pH and temperature not specified in the publication) [Thanigaimalai 2013a]; 0.0012 mM for benzyl ((S)-1-(((S)-1-(benzo[d]thiazol-2-yl)-1-oxo-3-((S)-2-oxopyrrolidin-3-yl)propan-2-yl)amino)-1-oxo-3-phenylpropan-2-yl)carbamate (enzyme mutant R188I, pH and temperature not specified in the publication) [Thanigaimalai 2013a]; 0.0013 mM for (S)-N-((S)-1-(benzo[d]thiazol-2-yl)-1-oxo-3-((S)-2-oxopyrrolidin-3-yl)propan-2-yl)-2-((E)-3-(3,4-dimethoxyphenyl)acrylamido)-4-methylpentanamide (enzyme mutant R188I, pH and temperature not specified in the publication) [Thanigaimalai 2013a]
Ki in Severe acute respiratory syndrome-related coronavirus: 0.0013 mM for (S)-N-((S)-1-(benzo[d]thiazol-2-yl)-1-oxo-3-((S)-2-oxopyrrolidin-3-yl)propan-2-yl)-2-(2-((2-methoxyphenyl)amino)acetamido)-4-methylpentanamide (enzyme mutant R188I, pH and temperature not specified in the publication) [Thanigaimalai 2013a]; 0.0016 mM for benzyl ((S)-1-(((S)-1-(benzo[d]thiazol-2-yl)-1-oxo-3-((S)-2-oxopyrrolidin-3-yl)propan-2-yl)amino)-1-oxohexan-2-yl)carbamate (enzyme mutant R188I, pH and temperature not specified in the publication) [Thanigaimalai 2013a]; 0.00171 mM for benzyl ((S)-1-(((S)-1-(benzo[d]thiazol-2-yl)-1-oxo-3-((S)-2-oxopyrrolidin-3-yl)propan-2-yl)amino)-3-methyl-1-oxobutan-2-yl)carbamate (enzyme mutant R188I, pH and temperature not specified in the publication) [Thanigaimalai 2013a]; 0.0025 mM for benzyl ((S)-1-(((S)-1-(5-(2-methoxyphenyl)thiazol-2-yl)-1-oxo-3-((S)-2-oxopyrrolidin-3-yl)propan-2-yl)amino)-4-methyl-1-oxopentan-2-yl)carbamate (enzyme mutant R188I, pH and temperature not specified in the publication) [Thanigaimalai 2013a]; 0.0032 mM for N-tert-butyl-2-[2,3-dichloro-4-(2-methylidenebutanoyl)phenoxy]acetamide (enzyme mutant R188I, pH and temperature not specified in the publication) [Thanigaimalai 2013a]; 0.0032 mM for (S)-N-((S)-1-(benzo[d]thiazol-2-yl)-1-oxo-3-((S)-2-oxopyrrolidin-3-yl)propan-2-yl)-4-methyl-2-(2-phenylacetamido)pentanamide (enzyme mutant R188I, pH and temperature not specified in the publication) [Thanigaimalai 2013a]; 0.0032 mM for (S)-N-((S)-1-(benzo[d]thiazol-2-yl)-1-oxo-3-((S)-2-oxopyrrolidin-3-yl)propan-2-yl)-4-methyl-2-(2-phenoxyacetamido)pentanamide (enzyme mutant R188I, pH and temperature not specified in the publication) [Thanigaimalai 2013a]; 0.0059 mM for (S)-N-((S)-1-(benzo[d]thiazol-2-yl)-1-oxo-3-((S)-2-oxopyrrolidin-3-yl)propan-2-yl)-4-methyl-2-(3-methylbutanamido)pentanamide (enzyme mutant R188I, pH and temperature not specified in the publication) [Thanigaimalai 2013a]; 0.0074 mM for (S)-N-((S)-1-(benzo[d]thiazol-2-yl)-1-oxo-3-((S)-2-oxopyrrolidin-3-yl)propan-2-yl)-4-methyl-2-(3-(pyridin-3-yl)propanamido)pentanamide (enzyme mutant R188I, pH and temperature not specified in the publication) [Thanigaimalai 2013a]; 0.0074 mM for (S)-N-((S)-1-(benzo[d]thiazol-2-yl)-1-oxo-3-((S)-2-oxopyrrolidin-3-yl)propan-2-yl)-2-(2-(3-(dimethylamino)phenoxy)acetamido)-4-methylpentanamide (enzyme mutant R188I, pH and temperature not specified in the publication) [Thanigaimalai 2013a]; 0.0094 mM for benzyl ((S)-1-(((S)-1-(benzo[d]thiazol-2-yl)-1-oxo-3-((S)-2-oxopyrrolidin-3-yl)propan-2-yl)amino)-4-(methylthio)-1-oxobutan-2-yl)carbamate (enzyme mutant R188I, pH and temperature not specified in the publication) [Thanigaimalai 2013a]
Ki in Severe acute respiratory syndrome-related coronavirus: 0.023 mM for tert-butyl ((S)-1-(((S)-1-(benzo[d]thiazol-2-yl)-1-oxo-3-((S)-2-oxopyrrolidin-3-yl)propan-2-yl)amino)-4-methyl-1-oxopentan-2-yl)carbamate (enzyme mutant R188I, pH and temperature not specified in the publication) [Thanigaimalai 2013a]; 0.029 mM for benzyl ((2S,3R)-1-(((S)-1-(benzo[d]thiazol-2-yl)-1-oxo-3-((S)-2-oxopyrrolidin-3-yl)propan-2-yl)amino)-3-methyl-1-oxopentan-2-yl)carbamate (enzyme mutant R188I, pH and temperature not specified in the publication) [Thanigaimalai 2013a]; 0.037 mM for benzyl ((S)-4-methyl-1-oxo-1-(((S)-1-oxo-3-((S)-2-oxopyrrolidin-3-yl)-1-(5-(p-tolyl)thiazol-2-yl)propan-2-yl)amino)pentan-2-yl)carbamate (enzyme mutant R188I, pH and temperature not specified in the publication) [Thanigaimalai 2013a]; 0.052 mM for benzyl ((S)-1-(((S)-1-(5-(4-methoxyphenyl)thiazol-2-yl)-1-oxo-3-((S)-2-oxopyrrolidin-3-yl)propan-2-yl)amino)-4-methyl-1-oxopentan-2-yl)carbamate (enzyme mutant R188I, pH and temperature not specified in the publication) [Thanigaimalai 2013a]; 0.323 mM for N-(2-[[3-(dimethylamino)propyl]sulfanyl]phenyl)-3-phenylpropanamide (enzyme mutant R188I, pH and temperature not specified in the publication) [Thanigaimalai 2013a]; 0.0000031 mM for N-[[3-(dimethylamino)phenoxy]acetyl]-L-valyl-N-[(2S)-1-(1,3-benzothiazol-2-yl)-1-oxo-3-[(3S)-2-oxopyrrolidin-3-yl]propan-2-yl]-L-leucinamide (pH and temperature not specified in the publication) [Thanigaimalai 2013b]; 0.0000041 mM for N-[(benzyloxy)carbonyl]-L-valyl-N-[(2S)-1-(1,3-benzothiazol-2-yl)-1-oxo-3-[(3S)-2-oxopyrrolidin-3-yl]propan-2-yl]-L-leucinamide (pH and temperature not specified in the publication) [Thanigaimalai 2013b]; 0.0000063 mM for N-((S)-1-(((S)-1-(benzo[d]thiazol-2-yl)-1-oxo-3-((S)-2-oxopyrrolidin-3-yl)propan-2-yl)amino)-4-methyl-1-oxopentan-2-yl)-4-methoxy-1H-indole-2-carboxamide (pH and temperature not specified in the publication) [Thanigaimalai 2013b]; 0.000022 mM for N-((S)-1-(((S)-1-(benzo[d]thiazol-2-yl)-1-oxo-3-((S)-2-oxopyrrolidin-3-yl)propan-2-yl)amino)-4-methyl-1-oxopentan-2-yl)-1H-benzo[d]imidazole-2-carboxamide (pH and temperature not specified in the publication) [Thanigaimalai 2013b]; 0.000026 mM for N-((S)-1-(((S)-1-(benzo[d]thiazol-2-yl)-1-oxo-3-((S)-2-oxopyrrolidin-3-yl)propan-2-yl)amino)-4-methyl-1-oxopentan-2-yl)-4-hydroxy-1H-indole-2-carboxamide (pH and temperature not specified in the publication) [Thanigaimalai 2013b]; 0.000028 mM for N-((S)-1-(((S)-1-(benzo[d]thiazol-2-yl)-1-oxo-3-((S)-2-oxopyrrolidin-3-yl)propan-2-yl)amino)-4-methyl-1-oxopentan-2-yl)-5-chloro-1H-indole-2-carboxamide (pH and temperature not specified in the publication) [Thanigaimalai 2013b]
Ki in Severe acute respiratory syndrome-related coronavirus: 0.00003 mM for N-((S)-1-(((S)-1-(benzo[d]thiazol-2-yl)-1-oxo-3-((S)-2-oxopyrrolidin-3-yl)propan-2-yl)amino)-4-methyl-1-oxopentan-2-yl)-4-isobutoxy-1H-indole-2-carboxamide (pH and temperature not specified in the publication) [Thanigaimalai 2013b]; 0.000048 mM for N-((S)-1-(((S)-1-(benzo[d]thiazol-2-yl)-1-oxo-3-((S)-2-oxopyrrolidin-3-yl)propan-2-yl)amino)-4-methyl-1-oxopentan-2-yl)-4-isopropoxy-1H-indole-2-carboxamide (pH and temperature not specified in the publication) [Thanigaimalai 2013b]; 0.000065 mM for N-((S)-1-(((S)-1-(benzo[d]thiazol-2-yl)-1-oxo-3-((S)-2-oxopyrrolidin-3-yl)propan-2-yl)amino)-4-methyl-1-oxopentan-2-yl)-1H-indole-2-carboxamide (pH and temperature not specified in the publication) [Thanigaimalai 2013b]; 0.000067 mM for N-((S)-1-(((S)-1-(benzo[d]thiazol-2-yl)-1-oxo-3-((S)-2-oxopyrrolidin-3-yl)propan-2-yl)amino)-4-methyl-1-oxopentan-2-yl)-5-methoxy-1H-indole-2-carboxamide (pH and temperature not specified in the publication) [Thanigaimalai 2013b]; 0.00012 mM for N-((S)-1-(((S)-1-(benzo[d]thiazol-2-yl)-1-oxo-3-((S)-2-oxopyrrolidin-3-yl)propan-2-yl)amino)-4-methyl-1-oxopentan-2-yl)indoline-2-carboxamide (pH and temperature not specified in the publication) [Thanigaimalai 2013b]; 0.00016 mM for N-((S)-1-(((S)-1-(benzo[d]thiazol-2-yl)-1-oxo-3-((S)-2-oxopyrrolidin-3-yl)propan-2-yl)amino)-4-methyl-1-oxopentan-2-yl)-5-hydroxy-1H-indole-2-carboxamide (pH and temperature not specified in the publication) [Thanigaimalai 2013b]; 0.00033 mM for N-((S)-1-(((S)-1-(benzo[d]thiazol-2-yl)-1-oxo-3-((S)-2-oxopyrrolidin-3-yl)propan-2-yl)amino)-4-methyl-1-oxopentan-2-yl)-6-methoxy-1H-indole-2-carboxamide (pH and temperature not specified in the publication) [Thanigaimalai 2013b]; 0.00039 mM for N-(3-methoxyphenyl)glycyl-N-[(2S)-1-(1,3-benzothiazol-2-yl)-1-oxo-3-[(3S)-2-oxopyrrolidin-3-yl]propan-2-yl]-L-leucinamide (pH and temperature not specified in the publication) [Thanigaimalai 2013b]; 0.00068 mM for N-((S)-1-(((S)-1-(benzo[d]thiazol-2-yl)-1-oxo-3-((S)-2-oxopyrrolidin-3-yl)propan-2-yl)amino)-4-methyl-1-oxopentan-2-yl)-1H-indole-3-carboxamide (pH and temperature not specified in the publication) [Thanigaimalai 2013b]; 0.0008 mM for N-((S)-1-(((S)-1-(benzo[d]thiazol-2-yl)-1-oxo-3-((S)-2-oxopyrrolidin-3-yl)propan-2-yl)amino)-4-methyl-1-oxopentan-2-yl)benzo[d]thiazole-2-carboxamide (pH and temperature not specified in the publication) [Thanigaimalai 2013b]; 0.0027 mM for N-((S)-1-(((S)-1-(benzo[d]thiazol-2-yl)-1-oxo-3-((S)-2-oxopyrrolidin-3-yl)propan-2-yl)amino)-4-methyl-1-oxopentan-2-yl)-5-oxopyrrolidine-2-carboxamide (pH and temperature not specified in the publication) [Thanigaimalai 2013b]
Ki in Severe acute respiratory syndrome-related coronavirus: 0.0027 mM for N-((S)-1-(((S)-1-(benzo[d]thiazol-2-yl)-1-oxo-3-((S)-2-oxopyrrolidin-3-yl)propan-2-yl)amino)-4-methyl-1-oxopentan-2-yl)-1H-pyrrole-2-carboxamide (pH and temperature not specified in the publication) [Thanigaimalai 2013b]; 0.0067 mM for N-((S)-1-(((S)-1-(benzo[d]thiazol-2-yl)-1-oxo-3-((S)-2-oxopyrrolidin-3-yl)propan-2-yl)amino)-4-methyl-1-oxopentan-2-yl)-5-methoxy-3-methyl-1H-indole-2-carboxamide (pH and temperature not specified in the publication) [Thanigaimalai 2013b]; 0.0075 mM for N-((S)-1-(((S)-1-(benzo[d]thiazol-2-yl)-1-oxo-3-((S)-2-oxopyrrolidin-3-yl)propan-2-yl)amino)-4-methyl-1-oxopentan-2-yl)-3-ethyl-5-methoxy-1H-indole-2-carboxamide (pH and temperature not specified in the publication) [Thanigaimalai 2013b]; 0.014 mM for N-((S)-1-(((S)-1-(benzo[d]thiazol-2-yl)-1-oxo-3-((S)-2-oxopyrrolidin-3-yl)propan-2-yl)amino)-4-methyl-1-oxopentan-2-yl)benzofuran-2-carboxamide (pH and temperature not specified in the publication) [Thanigaimalai 2013b]; 0.0115 mM for Val-Thr-Leu-Gln (pH 7.5, 30°C) [Muramatsu 2016]; 0.0184 mM for Val-Thr-Ala-Gln (pH 7.5, 30°C) [Muramatsu 2016]; 0.126 mM for Val-Thr-Phe-Gln (pH 7.5, 30°C) [Muramatsu 2016]
IC50 in Severe acute respiratory syndrome-related coronavirus: 0.046 mM for esculetin-4-carboxylic acid ethyl ester [Hamill 2006]; 0.024 mM for 2-(3',4'-dihydroxyphenyl)-5,7-dihydroxy-3-beta-L-fucosyl-4H-chromen-4-one [Chen 2006a]; 0.032 mM for 2-(3',4'-dihydroxyphenyl)-5,7-dihydroxy-3-beta-D-arabinosyl-4H-chromen-4-one [Chen 2006a]; 0.043 mM for 2-(3',4'-dihydroxyphenyl)-5,7-dihydroxy-3-beta-D-galactosyl-4H-chromen-4-one [Chen 2006a]; 0.049 mM for 2-(3',4'-dihydroxyphenyl)-5,7-dihydroxy-3-beta-D-glucosyl-4H-chromen-4-one [Chen 2006a]; 0.061 mM for 2-(3',4'-dihydroxyphenyl)-5-hydroxy-3,7-di(beta-D-galactosyl)-4H-chromen-4-one [Chen 2006a]; 0.00006 mM for 5-chloropyridin-3-yl 5-(4-nitrophenyl)-2-furoate [Niu 2008]; 0.000063 mM for 5-chloropyridin-3-yl 5-(4-chlorophenyl)-2-furoate [Niu 2008]; 0.000108 mM for 5-chloropyridin-3-yl 2-oxo-2H-chromene-3-carboxylate [Niu 2008]; 0.000122 mM for 5-chloropyridin-3-yl 5-(4-chloro-2-nitrophenyl)-2-furoate [Niu 2008]; 0.000124 mM for 5-chloropyridin-3-yl 1-naphthoate [Niu 2008]; 0.000164 mM for 5-chloropyridin-3-yl isonicotinate [Niu 2008]; 0.000208 mM for 5-chloropyridin-3-yl 5-(2-nitrophenyl)-2-furoate [Niu 2008]; 0.000333 mM for 5-chloropyridin-3-yl 2-nitrobenzoate [Niu 2008]; 0.000434 mM for 5-chloropyridin-3-yl 4-chlorobenzoate [Niu 2008]; 0.0005 mM for 5-chloropyridin-3-yl 5-(3-nitrophenyl)-2-furoate [Niu 2008]; 0.000648 mM for 5-chloropyridin-3-yl 3-nitrobenzoate [Niu 2008]; 0.000697 mM for 5-chloropyridin-3-yl nicotinate [Niu 2008]; 0.01 mM for N-tert-butyl-L-seryl-L-valyl-N-[(1S,2E)-4-ethoxy-4-oxo-1-[2-(2-oxopyrrolidin-3-yl)ethyl]but-2-en-1-yl]-L-leucinamide [Ghosh 2007]; 0.015 mM for N-tert-butyl-L-seryl-L-valyl-N-[(1S,2E)-4-ethoxy-1-[[(3S)-3-methyl-2-oxopyrrolidin-3-yl]methyl]-4-oxobut-2-en-1-yl]-L-phenylalaninamide [Ghosh 2007]; 0.08 mM for ethyl (2E,4S)-4-[[(2R,5S)-5-[(N-tert-butyl-L-seryl)amino]-6-methyl-2-(3-methylbut-2-en-1-yl)-4-oxoheptanoyl]amino]-5-[(3S)-3-methyl-2-oxopyrrolidin-3-yl]pent-2-enoate [Ghosh 2007]; 0.2 mM for N-[(5-methyl-4,5-dihydro-1H-pyrazol-3-yl)carbonyl]-L-valyl-N-[(1S,2E)-4-ethoxy-1-[[(3S)-3-methyl-2-oxopyrrolidin-3-yl]methyl]-4-oxobut-2-en-1-yl]-L-leucinamide [Ghosh 2007]; 0.3 mM for N-[(5-methyl-4,5-dihydro-1H-pyrazol-3-yl)carbonyl]-L-valyl-N-[(1S,2E)-4-ethoxy-1-[[(3S)-3-methyl-2-oxopyrrolidin-3-yl]methyl]-4-oxobut-2-en-1-yl]-L-phenylalaninamide [Ghosh 2007]; 0.8 mM for ethyl (2E,4S)-4-[[(2R,5S)-6-methyl-2-(3-methylbut-2-en-1-yl)-5-[[(5-methylisoxazol-3-yl)carbonyl]amino]-4-oxoheptanoyl]amino]-5-[(3S)-3-methyl-2-oxopyrrolidin-3-yl]pent-2-enoate [Ghosh 2007]
IC50 in Severe acute respiratory syndrome-related coronavirus: 0.87 mM for ethyl (2E,4S)-4-[[(2R,5S)-2-benzyl-6-methyl-5-[[(5-methylisoxazol-3-yl)carbonyl]amino]-4-oxoheptanoyl]amino]-5-[(3S)-3-methyl-2-oxopyrrolidin-3-yl]pent-2-enoate [Ghosh 2007]; 0.00006 mM for N-(2-chloro-4-nitrophenyl)-Nalpha-[[4-(dimethylamino)phenyl]carbonyl]phenylalaninamide [Lai 2006]; 0.00037 mM for 1-(2-naphthylmethyl)-2,3-dioxoindoline-5-carboxamide [Lai 2006]; 0.0005 mM for 5-chloropyridin-3-yl thiophene-2-carboxylate [Lai 2006, Liang 2006]; 0.0006 mM for (S)-2-((2S,3R)-2-((S)-2-acetamido-3-methylbutanamido)-3-(benzyloxy)butanamido)-4-methyl-N-((S)-4-(5-nitro-1,4-dioxo-3,4-dihydrophthalazin-2(1H)-yl)-3-oxo-1-((S)-2-oxopyrrolidin-3-yl)butan-2-yl)pentanamide [Lai 2006]; 0.00095 mM for 1-(1-benzothiophen-2-ylmethyl)-5-iodo-1H-indole-2,3-dione [Lai 2006, Liang 2006]; 0.0025 mM for 2-phenylethyl 2-methyl-4-(2-nitrophenyl)-5-oxo-1,4,5,6,7,8-hexahydroquinoline-3-carboxylate [Lai 2006]; 0.0026 mM for bis[1,3]thiazolo[4,5-b:5',4'-e]pyridine-2,6-diamine [Lai 2006, Liang 2006]; 0.0043 mM for 2-(4-aminophenyl)-6-methyl-1H-benzimidazole-7-sulfonic acid [Lai 2006, Liang 2006]; 0.007 mM for 3,4-dichloro-5-[2-(5-chloro-3-methyl-1-benzothien-2-yl)-2-oxoethyl]furan-2(5H)-one [Lai 2006, Liang 2006]; 0.007 mM for methyl 4-hydroxy-6-(trifluoromethyl)furo[2,3-b]pyridine-2-carboxylate [Lai 2006, Liang 2006]; 0.0025 mM for 3,4-dichloro-5-[2-(5-chloro-3-methyl-1-benzothiophen-2-yl)-2-oxoethyl]furan-2(5H)-one [Liang 2006]; 0.0003 mM for 2,4-dichloro-5-methylphenyl 2,6-dinitro-4-(trifluoromethyl)phenyl sulfone [Lu 2006]; 0.0009 mM for sulfonyldi-4,1-phenylene bis(2,3,3-trichloroacrylate) [Lu 2006]; 0.003 mM for S-[5-(trichloromethyl)-4H-1,2,4-triazol-3-yl] 5-(phenylethynyl)furan-2-carbothioate [Lu 2006]; 0.005 mM for 5-(1,3-dimethyl-1H-pyrazol-5-yl)-N-(3-methyl-4-nitroisoxazol-5-yl)thiophene-2-carboxamide [Lu 2006]; 0.006 mM for 5-[(4-chlorophenyl)sulfonyl]pyrimidine-2,4-diamine [Lu 2006]; 0.01 mM for N-[3-(5-tert-butyl-2-methyl-3-furyl)-1H-pyrazol-5-yl]thiophene-2-sulfonamide [Lu 2006]; 0.012 mM for 1-[(4-chlorophenyl)sulfonyl]-2-nitro-4-(trifluoromethyl)benzene [Lu 2006]; 0.013 mM for 4,6-dimethyl-2-[(4-methylphenyl)sulfonyl]-5-nitronicotinonitrile [Lu 2006]; 0.013 mM for 4,6-dimethyl-5-nitro-2-(phenylsulfonyl)nicotinonitrile [Lu 2006]; 0.015 mM for 2-[(4-chlorophenyl)sulfonyl]-5-nitropyridine 1-oxide [Lu 2006]; 0.015 mM for N-[4-[(4-chlorophenyl)sulfonyl]-3-(methylthio)-1H-pyrazol-5-yl]thiophene-2-carboxamide [Lu 2006]
IC50 in Severe acute respiratory syndrome-related coronavirus: 0.016 mM for 2-[(2-acetylphenyl)sulfonyl]benzoic acid [Lu 2006]; 0.016 mM for 3-[(2-furylmethyl)amino]-6,6-dimethyl-4-oxo-4,5,6,7-tetrahydro-2-benzothiophene-1-carbonitrile [Lu 2006]; 0.016 mM for 4-[(3,5-dibromo-4-hydroxyphenyl)sulfonyl]benzoic acid [Lu 2006]; 0.016 mM for diethyl (2E,2'E)-3,3'-[sulfonylbis(benzene-4,1-diylimino)]bis(2-cyanoprop-2-enoate) [Lu 2006]; 0.018 mM for 2',5'-dimethyl-3-(methylthio)-4'-nitro-5-(2-thienyl)-2'H-1,3'-bipyrazole-4-carbonitrile [Lu 2006]; 0.018 mM for 4-(5-chloro-2-thienyl)-2-[(2-thienylsulfonyl)methyl]-1,3-thiazole [Lu 2006]; 0.02 mM for N-(2,2'-bithien-5-ylmethyl)-1,3-dimethyl-4-nitro-1H-pyrazol-5-amine [Lu 2006]; 0.025 mM for 1,1'-sulfonylbis(4-nitrobenzene) [Lu 2006]; 0.032 mM for tetraethyl 2,2'-[sulfonylbis(benzene-4,1-diyliminomethylylidene)]dipropanedioate [Lu 2006]; 0.04 mM for 2-(4,5-dihydro-1,3-thiazol-2-yl)-1-(1,3-thiazol-2-yl)ethanone [Lu 2006]; 0.01 mM for betulinic acid [Wen 2007]; 0.025 mM for savinin [Wen 2007]; 0.04 mM for curcumin [Wen 2007]; 0.04 mM for niclosamide [Wen 2007]; 0.013 mM for 2-(5-bromopyridin-3-yl)-1-(5-(4-chlorophenyl)furan-2-yl)ethanone [Zhang 2008]; 0.028 mM for 2-(5-bromopyridin-3-yl)-1-(5-(4-chlorophenyl)furan-2-yl)-2-fluoroethanone [Zhang 2008]; 0.057 mM for 2-(5-bromopyridin-3-yl)-1-(5-(4-chlorophenyl)furan-2-yl)-2,2-difluoroethanone [Zhang 2008]; 0.075 mM for 2-(5-bromopyridin-3-yl)-1-(2-(4-chlorophenyl)oxazol-5-yl)ethanone [Zhang 2008]; 0.0172 mM for 3-benzyl-1-[(6,7-dimethyl-2-oxo-1,2-dihydroquinolin-3-yl)methyl]-1-[2-(2-methylphenyl)ethyl]urea [Mukherjee 2008]; 0.0182 mM for 2-[(2-cyclohexylquinazolin-4-yl)sulfanyl]-N-(furan-2-ylmethyl)acetamide [Mukherjee 2008]; 0.01 mM for 3-[N-[N-benzyloxycarbonyl-L-Ala-L-Val-L-Leu]]-4-phenyl-1,1,1-trifluorobutan-2-one [Shao 2008]; 0.015 mM for 3-[N-(N-benzyloxycarbonyl-L-Leu)]-4-phenyl-1,1,1-trifluorobutan-2-one [Shao 2008]; 0.02 mM for 3-[N-(N-benzyloxycarbonyl-L-Phe)]-4-phenyl-1,1,1-trifluorobutan-2-one [Shao 2008]; 0.04 mM for 3-[N-(N-tert-butoxycarbonyl)-L-Leu]-1,1,1-trifluorobutan-2-one [Shao 2008]; 0.04 mM for 3-[N-[N-tert-butoxycarbonyl-L-gamma-Glu(OtBu)-L-Ala]]-1,1,1-trifluoropropan-2-one [Shao 2008]; 0.05 mM for 3-(N-L-gamma-Glu-L-Ala)-1,1,1-trifluoropropan-2-one [Shao 2008]; 0.05 mM for 3-[N-[N-decanoyl-L-Leu]]-4-phenyl-1,1,1-trifluorobutan-2-one [Shao 2008]; 0.026 mM for acetyl-Thr-Ser-Ala-Val-Leu-NHCH(CH2CH2CON(CH3)2)-CHO [Akaji 2008]; 0.037 mM for acetyl-Ser-Ala-Val-Leu-NHCH(CH2CH2CON(CH3)2)-CHO [Akaji 2008]
IC50 in Severe acute respiratory syndrome-related coronavirus: 0.155 mM for acetyl-Ala-Val-Leu-NHCH(CH2CH2CON(CH3)2)-CHO [Akaji 2008]; 6 mM for acetyl-Val-Leu-NHCH(CH2CH2CON(CH3)2)-CHO [Akaji 2008]; 0.00003 mM for 5-chloropyridin-3-yl 1H-indole-4-carboxylate [Ghosh 2008]; 0.00008 mM for 5-chloropyridin-3-yl 1H-indole-7-carboxylate [Ghosh 2008]; 0.000089 mM for 5-chloropyridin-3-yl 1-[(3-nitrophenyl)sulfonyl]-1H-indole-5-carboxylate [Ghosh 2008]; 0.00014 mM for 5-chloropyridin-3-yl (3S)-2-acetyl-1,2,3,4-tetrahydroisoquinoline-3-carboxylate [Ghosh 2008]; 0.0002 mM for 1-[(1H-indol-5-ylcarbonyl)oxy]-1H-benzotriazole [Ghosh 2008]; 0.00023 mM for 5-chloropyridin-3-yl 1H-indole-6-carboxylate [Ghosh 2008]; 0.00031 mM for 5-chloropyridin-3-yl 1H-indole-5-carboxylate [Ghosh 2008]; 0.00037 mM for 5-chloropyridin-3-yl 1-[(4-methylphenyl)sulfonyl]-1H-indole-5-carboxylate [Ghosh 2008]; 0.0004 mM for 5-chloropyridin-3-yl 1-acetyl-1H-indole-5-carboxylate [Ghosh 2008]; 0.00108 mM for 5-chloropyridin-3-yl 1-acetyl-1H-indole-4-carboxylate [Ghosh 2008]; 0.00106 mM for N-(2-cinnamoylthiophenyl)cinnamide [Yang 2008]; 0.0135 mM for N-(2-carbomethoxyethylthiophenyl)cinnamide [Yang 2008]; 0.0197 mM for N-(2-allylthiophenyl)cinnamide [Yang 2008]; 0.0437 mM for N-[2-(2-cyanocinnamoylthio)phenyl]-2-cyanocinnamide [Yang 2008]; 0.125 mM for N-[2-(3-dimethylaminopropylthio)phenyl]-2-cyanocinnamide [Yang 2008]; 0.206 mM for N-(2-benzylthiophenyl)cinnamide [Yang 2008]; 0.293 mM for N-[2-(2-pyridylmethylthio)phenyl]cinnamide [Yang 2008]; 0.323 mM for cinanserin [Yang 2008]; 0.347 mM for N-[2-(3-pyridylmethylthio)phenyl]cinnamide [Yang 2008]; 0.0025 mM for 3-(4-bromophenyl)-5-(4-chlorophenyl)-1-(3,4-dichlorophenyl)-4-(1H-imidazol-1-yl)-4,5-dihydro-1H-pyrazole [Kuo 2009a]; 0.0033 mM for 4-[(E)-[(2-methoxyphenyl)imino]methyl]-2-phenyl-1,3-oxazol-5-yl acetate [Kuo 2009a]; 0.007 mM for 2-benzyl-2H-isoindole-4,7-dione [Kuo 2009a]; 0.0072 mM for 4-methoxy-6-[([1,3]thiazolo[5,4-b]pyridin-2-ylsulfinyl)methyl]-2H-pyran-2-one [Kuo 2009a]; 0.008 mM for N-[4-(3,5-diphenyl-4,5-dihydro-1H-pyrazol-1-yl)benzyl]-1-propyl-1H-benzimidazol-2-amine [Kuo 2009a]; 0.0081 mM for 1-butyl-N-[4-(3,5-diphenyl-4,5-dihydro-1H-pyrazol-1-yl)benzyl]-1H-benzimidazol-2-amine [Kuo 2009a]; 0.0084 mM for N-[4-(3,5-diphenyl-4,5-dihydro-1H-pyrazol-1-yl)benzyl]-1-ethyl-1H-benzimidazol-2-amine [Kuo 2009a]; 0.0098 mM for 2-acetyl-3-(3-iodophenyl)-7-methoxy-3,3a,4,5-tetrahydro-2H-benzo[g]indazole [Kuo 2009a]; 0.0106 mM for 5,7-dichloro-4-hydroxy-3-[[1-(4-hydroxyphenyl)-1H-tetrazol-5-yl]sulfanyl]quinolin-2(1H)-one [Kuo 2009a]

References:
[Hamill 2006] Hamill, P.; Hudson, D.; Kao, R.Y.; Chow, P.; Raj, M.; Xu, H.; Richer, M.J.; Jean, F. Development of a red-shifted fluorescence-based assay for SARS-coronavirus 3CL protease: identification of a novel class of anti-SARS agents from the tropical marine sponge Axinella corrugata (2006), Biol. Chem., 387, 1063-1074.
[Chen 2006a] Chen, L.; Li, J.; Luo, C.; Liu, H.; Xu, W.; Chen, G.; Liew, O.W.; Zhu, W.; Puah, C.M.; Shen, X.; Jiang, H. Binding interaction of quercetin-3-beta -galactoside and its synthetic derivatives with SARS-CoV 3CLpro: Structure-activity relationship studies reveal salient pharmacophore features (2006), Bioorg. Med. Chem., 14, 8295-8306.
[Niu 2008] Niu, C.; Yin, J.; Zhang, J.; Vederas, J.C.; James, M.N. Molecular docking identifies the binding of 3-chloropyridine moieties specifically to the S1 pocket of SARS-CoV Mpro (2008), Bioorg. Med. Chem., 16, 293-302.
[Ghosh 2007] Ghosh, A.K.; Xi, K.; Grum-Tokars, V.; Xu, X.; Ratia, K.; Fu, W.; Houser, K.V.; Baker, S.C.; Johnson, M.E.; Mesecar, A.D. Structure-based design, synthesis, and biological evaluation of peptidomimetic SARS-CoV 3CLpro inhibitors (2007), Bioorg. Med. Chem. Lett., 17, 5876-5880.
[Lai 2006] Lai, L.; Han, X.; Chen, H.; Wei, P.; Huang, C.; Liu, S.; Fan, K.; Zhou, L.; Liu, Z.; Pei, J.; Liu, Y. Quaternary structure, substrate selectivity and inhibitor design for SARS 3C-like proteinase (2006), Curr. Pharm. Des., 12, 4555-4564.
[Liang 2006] Liang, P. Characterization and inhibition of SARS-coronavirus main protease (2006), Curr. Top. Med. Chem., 6, 361-376.
[Yang 2006] Yang, S.; Chen, S.; Hsu, M.; Wu, J.; Tseng, C.K.; Liu, Y.; Chen, H.; Kuo, C.; Wu, C.; Chang, L.; Chen, W.; Liao, S.; Chang, T.; Hung, H.; Shr, H.; Liu, C.; Huang, Y.; Chang, L.; Hsu, J.; Peters, C.J.; Wang, A.H.; Hsu, M. Synthesis, crystal structure, structure-activity relationships, and antiviral activity of a potent SARS coronavirus 3CL protease inhibitor (2006), J. Med. Chem., 49, 4971-4980.
[Lu 2006] Lu, I.; Mahindroo, N.; Liang, P.; Peng, Y.; Kuo, C.; Tsai, K.; Hsieh, H.; Chao, Y.; Wu, S. Structure-based drug design and structural biology study of novel nonpeptide inhibitors of severe acute respiratory syndrome coronavirus main protease (2006), J. Med. Chem., 49, 5154-5161.
[Wen 2007] Wen, C.; Kuo, Y.; Jan, J.; Liang, P.; Wang, S.; Liu, H.; Lee, C.; Chang, S.; Kuo, C.; Lee, S.; Hou, C.; Hsiao, P.; Chien, S.; Shyur, L.; Yang, N. Specific plant terpenoids and lignoids possess potent antiviral activities against severe acute respiratory syndrome coronavirus (2007), J. Med. Chem., 50, 4087-4095.
[Zhang 2008] Zhang, J.; Huitema, C.; Niu, C.; Yin, J.; James, M.N.; Eltis, L.D.; Vederas, J.C. Aryl methylene ketones and fluorinated methylene ketones as reversible inhibitors for severe acute respiratory syndrome (SARS) 3C-like proteinase (2008), Bioorg. Chem., 36, 229-240.
[Mukherjee 2008] Mukherjee, P.; Desai, P.; Ross, L.; White, E.L.; Avery, M.A. Structure-based virtual screening against SARS-3CL(pro) to identify novel non-peptidic hits (2008), Bioorg. Med. Chem., 16, 4138-4149.
[Shao 2008] Shao, Y.M.; Yang, W.B.; Kuo, T.H.; Tsai, K.C.; Lin, C.H.; Yang, A.S.; Liang, P.H.; Wong, C.H. Design, synthesis, and evaluation of trifluoromethyl ketones as inhibitors of SARS-CoV 3CL protease (2008), Bioorg. Med. Chem., 16, 4652-4660.
[Akaji 2008] Akaji, K.; Konno, H.; Onozuka, M.; Makino, A.; Saito, H.; Nosaka, K. Evaluation of peptide-aldehyde inhibitors using R188I mutant of SARS 3CL protease as a proteolysis-resistant mutant (2008), Bioorg. Med. Chem., 16, 9400-9408.
[Ghosh 2008] Ghosh, A.K.; Gong, G.; Grum-Tokars, V.; Mulhearn, D.C.; Baker, S.C.; Coughlin, M.; Prabhakar, B.S.; Sleeman, K.; Johnson, M.E.; Mesecar, A.D. Design, synthesis and antiviral efficacy of a series of potent chloropyridyl ester-derived SARS-CoV 3CLpro inhibitors (2008), Bioorg. Med. Chem. Lett., 18, 5684-5688.
[Bacha 2008] Bacha, U.; Barrila, J.; Gabelli, S.B.; Kiso, Y.; Mario Amzel, L.; Freire, E. Development of broad-spectrum halomethyl ketone inhibitors against coronavirus main protease 3CL(pro) (2008), Chem. Biol. Drug Des., 72, 34-49.
[Yang 2008] Yang, Q.; Chen, L.; He, X.; Gao, Z.; Shen, X.; Bai, D. Design and synthesis of cinanserin analogs as severe acute respiratory syndrome coronavirus 3CL protease inhibitors (2008), Chem. Pharm. Bull., 56, 1400-1405.
[Kuo 2009a] Kuo, C.J.; Liu, H.G.; Lo, Y.K.; Seong, C.M.; Lee, K.I.; Jung, Y.S.; Liang, P.H. Individual and common inhibitors of coronavirus and picornavirus main proteases (2009), FEBS Lett., 583, 549-555.
[Lee 2009] Lee, C.C.; Kuo, C.J.; Ko, T.P.; Hsu, M.F.; Tsui, Y.C.; Chang, S.C.; Yang, S.; Chen, S.J.; Chen, H.C.; Hsu, M.C.; Shih, S.R.; Liang, P.H.; Wang, A.H. Structural basis of inhibition specificities of 3C and 3C-like proteases by zinc-coordinating and peptidomimetic Compounds (2009), J. Biol. Chem., 284, 7646-7655.
[Regnier 2009] Regnier, T.; Sarma, D.; Hidaka, K.; Bacha, U.; Freire, E.; Hayashi, Y.; Kiso, Y. New developments for the design, synthesis and biological evaluation of potent SARS-CoV 3CL(pro) inhibitors (2009), Bioorg. Med. Chem. Lett., 19, 2722-2727.
[Ryu 2010] Ryu, Y.B.; Park, S.J.; Kim, Y.M.; Lee, J.Y.; Seo, W.D.; Chang, J.S.; Park, K.H.; Rho, M.C.; Lee, W.S. SARS-CoV 3CLpro inhibitory effects of quinone-methide triterpenes from Tripterygium regelii (2010), Bioorg. Med. Chem. Lett., 20, 1873-1876.
[Zhu 2011] Zhu, L.; George, S.; Schmidt, M.F.; Al-Gharabli, S.I.; Rademann, J.; Hilgenfeld, R. Peptide aldehyde inhibitors challenge the substrate specificity of the SARS-coronavirus main protease (2011), Antiviral Res., 92, 204-212.
[Turlington 2013] Turlington, M.; Chun, A.; Tomar, S.; Eggler, A.; Grum-Tokars, V.; Jacobs, J.; Daniels, J.S.; Dawson, E.; Saldanha, A.; Chase, P.; Baez-Santos, Y.M.; Lindsley, C.W.; Hodder, P.; Mesecar, A.D.; Stauffer, S.R. Discovery of N-(benzo[1,2,3]triazol-1-yl)-N-(benzyl)acetamidophenyl carboxamides as severe acute respiratory syndrome coronavirus (SARS-CoV) 3CLpro inhibitors: identification of ML300 and noncovalent nanomolar inhibitors with an induced-fit binding (2013), Bioorg. Med. Chem. Lett., 23, 6172-6177.
[Thanigaimalai 2013a] Thanigaimalai, P.; Konno, S.; Yamamoto, T.; Koiwai, Y.; Taguchi, A.; Takayama, K.; Yakushiji, F.; Akaji, K.; Kiso, Y.; Kawasaki, Y.; Chen, S.E.; Naser-Tavakolian, A.; Schoen, A.; Freire, E.; Hayashi, Y. Design, synthesis, and biological evaluation of novel dipeptide-type SARS-CoV 3CL protease inhibitors: structure-activity relationship study (2013), Eur. J. Med. Chem., 65, 436-447.
[Thanigaimalai 2013b] Thanigaimalai, P.; Konno, S.; Yamamoto, T.; Koiwai, Y.; Taguchi, A.; Takayama, K.; Yakushiji, F.; Akaji, K.; Chen, S.E.; Naser-Tavakolian, A.; Schoen, A.; Freire, E.; Hayashi, Y. Development of potent dipeptide-type SARS-CoV 3CL protease inhibitors with novel P3 scaffolds: design, synthesis, biological evaluation, and docking studies (2013), Eur. J. Med. Chem., 68, 372-384.
[Muramatsu 2016] Muramatsu, T.; Takemoto, C.; Kim, Y.T.; Wang, H.; Nishii, W.; Terada, T.; Shirouzu, M.; Yokoyama, S. SARS-CoV 3CL protease cleaves its C-terminal autoprocessing site by novel subsite cooperativity (2016), Proc. Natl. Acad. Sci. USA, 113, 12997-13002 .